Caption: Schematic view of the putative role of PitA deficiency in the cellular Pi/PPi balance and histidine biosynthetic pathway. ATP adenosine triphosphate, PPi inorganic pyrophosphate, Pi inorganic orthophosphate, Me2+-Pi metal phosphate complexes, PRPP phosphoribosyl pyrophosphate, PR-ATP phosphoribosyl-ATP, PR-AMP phosphoribosyl-adenosine monophosphate, ADP adenosine diphosphate, L-His l-histidine, HisGE271K feedback-resistant ATP-phosphoribosyltransferase, HisI phosphoribosyl-AMP cyclohydrolase/phosphoribosyl-ATP pyrophosphatase, Ppa inorganic pyrophosphatase, PitA low affinity Pi transport system, PstSCAB phosphate specific transport system
Paper: Specific features of l-histidine production by Escherichia coli concerned with feedback control of AICAR formation and inorganic phosphate/metal transport. Evgeniya A. Malykh, et al. Microb Cell Fact. 2018;17:42. PMC5852967, F4
Pathway figure: Schematic view of the putative role of PitA deficiency in the cellular Pi/PPi balance and histidine biosynthetic pathway
